WDHD1 (WD repeat and HMG-box DNA binding protein 1)
Signalling relations curated in SPIKE. Organism: Homo sapiens.

Upstream: ATM regulates (effect not stated) WDHD1 by phosphorylation [Matsuoka 2007, PMID 17525332]